Organism: Arabidopsis thaliana
EC: 1.14.14.86

## Function
Catalyzes three successive oxidations of the 4-methyl group of ent-kaurene giving kaurenoic acid, a key step in gibberellins (GAs) biosynthesis. GAs, which are involved many processes, including stem elongation, play a central role in plant development.

## Reactions catalysed
ent-16-Kaurene + NADPH + Hydrogen Ion + Oxygen => ent-16-Kauren-19-ol + NADP + Water
ent-16-Kauren-19-ol + NADPH + Hydrogen Ion + Oxygen => ent-16-Kauren-19-al + NADP + 2 Water
ent-16-Kauren-19-al + Oxygen + NADPH => ent-kaurenoate + NADP + Water
ent-Kaurene + 3 Oxygen + 3 FMNH2 => ent-16-Kauren-19-ol + 4 Hydrogen Ion + 4 Water + 3 FMN
ent-16-Kauren-19-ol + 3 FMNH2 + 3 Oxygen => ent-16-Kauren-19-al + 4 Hydrogen Ion + 4 Water + 3 FMN
ent-16-Kauren-19-al + 3 Oxygen + 3 FMNH2 => ent-kaurenoate + 4 Hydrogen Ion + 3 FMN + 4 Water

Enzyme or complex: ent-kaurene oxidase (Ent-kaurene oxidase, chloroplastic, KO, UniProt Q93ZB2)